ecdysone + ATP = ecdysone 22-phosphate + ADP + H(+)
Rhea reaction RHEA:67972

Left side:
- ecdysone: CHEBI:16688; formula C27H44O6, charge 0; SMILES C[C@H]([C@H](O)CCC(C)(C)O)[C@H]1CC[C@@]2(O)C3=CC(=O)[C@@H]4C[C@@H](O)[C@@H](O)C[C@]4(C)[C@H]3CC[C@]12C
- ATP [ATP(4−)]: CHEBI:30616; formula C10H12N5O13P3, charge -4; SMILES Nc1ncnc2c1ncn2[C@@H]1O[C@H](COP(=O)([O-])OP(=O)([O-])OP(=O)([O-])[O-])[C@@H](O)[C@H]1O
Right side:
- ecdysone 22-phosphate [ecdysone 22-phosphate(2−)]: CHEBI:147380; formula C27H43O9P, charge -2; SMILES C[C@@H]([C@H]1CC[C@@]2(O)C3=CC(=O)[C@@H]4C[C@@H](O)[C@@H](O)C[C@]4(C)[C@H]3CC[C@]12C)[C@@H](CCC(C)(C)O)OP(=O)([O-])[O-]
- ADP [ADP(3−)]: CHEBI:456216; formula C10H12N5O10P2, charge -3; SMILES Nc1ncnc2c1ncn2[C@@H]1O[C@H](COP(=O)([O-])OP(=O)([O-])[O-])[C@@H](O)[C@H]1O
- H(+) [hydron]: CHEBI:15378; formula H, charge 1; SMILES [H+]
Reaction SMILES (left to right): [H][C@@]12C[C@@H](O)[C@@H](O)C[C@]1(C)[C@@]1([H])CC[C@@]3(C)[C@@](O)(CC[C@]3([H])[C@H](C)[C@H](O)CCC(C)(C)O)/C1=C/C2=O.NC1=NC=NC2=C1N=CN2[C@@H]1O[C@H](COP(=O)([O-])OP(=O)([O-])OP(=O)([O-])[O-])[C@@H](O)[C@H]1O>>[H][C@@]12C[C@@H](O)[C@@H](O)C[C@]1(C)[C@@]1([H])CC[C@@]3(C)[C@@](O)(CC[C@]3([H])[C@H](C)[C@@H](CCC(C)(C)O)OP(=O)([O-])[O-])/C1=C/C2=O.NC1=NC=NC2=C1N=CN2[C@@H]1O[C@H](COP(=O)([O-])OP(=O)([O-])[O-])[C@@H](O)[C@H]1O.[H+]
Status: approved, chemically balanced.
Gene Ontology function: GO:0106389 ecdysteroid 22-kinase activity
Cross-references: MetaCyc RXN-14755

Literature: PMID:18828659
